NHEJ occurs at all stages of the cell cycle
Beyond reversal: ubiquitin and ubiquitin-like proteases and the orchestration of the DNA double strand break repair response. Alexander J. Garvin. Biochem Soc Trans. 2019 Dec 20;47(6):1881-1893. PMC6925521, F1

Ku70/80 heterodimers bind and stabilise the ends of the DSB. Other factors are also recruited by the Ku dimer. DNA end processing chemically modifies the bases to allow re-ligation. Ligase 4 (LIG4), XLF and other repair factors ligate the broken DNA ends. HR is restricted to S/G2, initial DNA 3′ end resection is initiated by the MRN complex and CtIP. Further resection promoted by the BRCA1–BARD1 heterodimer, EXO1 and DNA2 promote long range resection. The ssDNA generated by end resection is coated in the RPA heterotrimeric complex, which is then displaced by RAD51 nucleofilaments with the aid of the BRCA1–PALB2–BRCA2 complex. After RAD51 filament formation, homology search followed by invasion of the sister chromatid and synthesis of new DNA occurs. As the biology of these later processes in the context of Ub/Ubl modifications is poorly understood they are not illustrated here. As NHEJ can also occur in S/G2 pathway choice between HR and NHEJ occurs. The pro-NHEJ factor 53BP1 is recruited by K15 Ub modified H2A/H2AX while modification of K125/K127 or K129 by mono-Ub aids in nucleosome remodelling and displacement of 53BP1, this favours DNA end-resection and HR. Thus maintaining the balance of Ub signals dictates repair pathway choice.

Possible Homo sapiens genes, matched automatically to the figure's text: INS, ING2, RNF168, BRCA1, BARD1, LIG4, RAD51
Possible Mus musculus genes, matched automatically to the figure's text: Ing2, Rnf168, Brca1, Bard1, Lig4, Rad51
